Reaction: 3-oxochola-1,4-dien-22-oyl-CoA (MNXM10074) + NADH (MNXM10) + H(+) (MNXM1) + O2 (MNXM735438) = 9alpha-hydroxy-3-oxochola-1,4-dien-22-oyl-CoA (MNXM15118) + NAD(+) (MNXM8) + H2O (WATER)
Mass and charge balanced.
Compounds:
- 3-oxochola-1,4-dien-22-oyl-CoA (MNXM10074; chebi:83793), C43H60N7O18P3S, charge -4, SMILES C[C@H](C(=O)SCCNC(=O)CCNC(=O)[C@H](O)C(C)(C)COP(=O)([O-])OP(=O)([O-])OC[C@H]1O[C@@H](N2C=NC3=C2N=CN=C3N)[C@H](O)[C@@H]1OP(=O)([O-])[O-])[C@H]1CC[C@H]2[C@@H]3CCC4=CC(=O)C=C[C@]4(C)[C@H]3CC[C@]12C
- NADH (MNXM10; chebi:57945), C21H27N7O14P2, charge -2, SMILES NC(=O)C1=CN([C@@H]2O[C@H](COP(=O)([O-])OP(=O)([O-])OC[C@H]3O[C@@H](N4C=NC5=C4N=CN=C5N)[C@H](O)[C@@H]3O)[C@@H](O)[C@H]2O)C=CC1
- H(+) (MNXM1; mnx:PROTON), H, charge 1, SMILES [H+]
- O2 (MNXM735438; chebi:15379), O2, charge 0, SMILES O=O
- 9alpha-hydroxy-3-oxochola-1,4-dien-22-oyl-CoA (MNXM15118; chebi:85547), C43H60N7O19P3S, charge -4, SMILES C[C@H](C(=O)SCCNC(=O)CCNC(=O)[C@H](O)C(C)(C)COP(=O)([O-])OP(=O)([O-])OC[C@H]1O[C@@H](N2C=NC3=C2N=CN=C3N)[C@H](O)[C@@H]1OP(=O)([O-])[O-])[C@H]1CC[C@H]2[C@@H]3CCC4=CC(=O)C=C[C@]4(C)[C@@]3(O)CC[C@]12C
- NAD(+) (MNXM8; chebi:57540), C21H26N7O14P2, charge -1, SMILES NC(=O)C1=CC=C[N+]([C@@H]2O[C@H](COP(=O)([O-])OP(=O)([O-])OC[C@H]3O[C@@H](N4C=NC5=C4N=CN=C5N)[C@H](O)[C@@H]3O)[C@@H](O)[C@H]2O)=C1
- H2O (WATER; mnx:WATER), H2O, charge 0, SMILES [H]O[H]

The same reaction in each source database:
- Rhea: 3-oxochola-1,4-dien-22-oyl-CoA + NADH + O2 + H(+) = 9alpha-hydroxy-3-oxochola-1,4-dien-22-oyl-CoA + NAD(+) + H2O
- ModelSEED: NADH + O2 + H+ + 1,4-BNC-CoA = H2O + NAD + 9alpha-hydroxy-1,4-BNC-CoA

Names: 3-oxo-23,24-bisnorchol-1,4-dien-22-CoA 9alpha-hydroxylase; RXN-12739.c
EC numbers: 1.14.13.-
Source identifiers: Rhea 45984, ModelSEED rxn23142
MetaNetX MNXR168782
